MNXR159516: reaction in the MetaNetX namespace

Reaction: 2-hydroxy-3-keto-5-methylthio-1-phosphopentene (MNXM1093082) = 5-(methylthio)-2,3-dioxopentyl phosphate (MNXM1093331)
Not balanced or not checked.

The same reaction in each source database:
- BiGG M523I: 2-hydroxy-3-keto-5-methylthio-1-phosphopentene = 5-(methylthio)-2,3-dioxopentyl phosphate
